Pathway figure: The proposed mechanisms underlying RSV‐related anti‐ferroptosis in PD
Paper: Groundbreaking Insights Into SIRT1/NRF2‐Mediated Ferroptosis Inhibition by Resveratrol in Parkinson's Disease Models. Qian Zheng, et al. CNS Neurosci Ther. 2025 Nov;31(11). PMC12605972, F1
Possible Homo sapiens genes, matched automatically to the figure's text: FTH1, GPX4, SIRT1
Possible Mus musculus genes, matched automatically to the figure's text: Pd, Fth1, Gpx4, Sirt1

Caption: Schematic illustration of the proposed mechanisms underlying RSV‐related anti‐ferroptosis in PD. RSV treatment effectively modulates ROS and iron ion levels, reduces LPO, upregulates GPX4 and FTH1 expression, improves mitochondrial function, and inhibits ferroptosis in PD. The underlying mechanism is likely linked to the SIRT1/NRF2 signaling pathway
